RNA polymerase II complex, chromatin structure modifying
Homo sapiens, CORUM

RNA polymerase II complex contains chromatin structure remodeling activity and histone acetyltransferase activity. Notably, the general transcription factors are absent from this complex. Since the authors did not specify BAF60, we used isoform BAF60A.

Functions: DNA binding; nucleus; DNA topological change; DNA-templated transcription
Cell line: HeLa cells
Purification: far western blotting
Reference: PMID 9710619

Subunits (9):
- SMARCC1 (SWI/SNF related BAF chromatin remodeling complex subunit C1): SWI/SNF complex subunit SMARCC1
- CDK8 (cyclin dependent kinase 8): Cyclin-dependent kinase 8
- SMARCD1 (SWI/SNF related BAF chromatin remodeling complex subunit D1): SWI/SNF-related matrix-associated actin-dependent regulator of chromatin subfamily D member 1
- CCNC (cyclin C): Cyclin-C
- SMARCC2 (SWI/SNF related BAF chromatin remodeling complex subunit C2): SWI/SNF complex subunit SMARCC2
- ACTL6A (actin like 6A): Actin-like protein 6A
- SMARCB1 (SWI/SNF related BAF chromatin remodeling complex subunit B1): SWI/SNF-related matrix-associated actin-dependent regulator of chromatin subfamily B member 1
- SMARCE1 (SWI/SNF related BAF chromatin remodeling complex subunit E1): SWI/SNF-related matrix-associated actin-dependent regulator of chromatin subfamily E member 1
- MED21 (mediator complex subunit 21): Mediator of RNA polymerase II transcription subunit 21
